(S)-3-Hydroxy-2-methyl-propanoyl-CoA = 2-Methylprop-2-enoyl-CoA + H2O ( Valine,Leucine and Isoleucine degradation )
Source: INOH, through Pathway Commons. Organism: Homo sapiens.
Genes (3): ECHS1, EHHADH, HADHA
Small molecules (2): (S)-3-hydroxyisobutyryl-CoA; methacrylyl-CoA
Pathway Commons derived these pairs by rule from the database's reactions. Any PMIDs belong to those reactions, and may not test the pair. Where INOH names a whole class, such as kinases, every member is listed, tested or not.

Network:
methacrylyl-CoA is consumed under control of ECHS1 [PMID 9073515, 26251176]; EHHADH, HADHA.
(S)-3-hydroxyisobutyryl-CoA is consumed under control of ECHS1 [PMID 9073515]; EHHADH, HADHA.
methacrylyl-CoA is used to produce (S)-3-hydroxyisobutyryl-CoA [PMID 9073515, 26251176].
(S)-3-hydroxyisobutyryl-CoA is used to produce methacrylyl-CoA [PMID 9073515].
ECHS1 controls production of methacrylyl-CoA [PMID 9073515, 25125611]; (S)-3-hydroxyisobutyryl-CoA [PMID 9073515, 26251176].
Each of EHHADH, HADHA controls production of (S)-3-hydroxyisobutyryl-CoA, methacrylyl-CoA.